MNXR176513: achromopeptidase component

Reaction: an insulin B-chain (MNXM3621) + H2O (WATER) = Peptides (MNXM588971)
Not balanced or not checked.
Compounds:
- an insulin B-chain (MNXM3621; metacycM:Insulin-B-chains), C4H4N2O3*4, charge 0, SMILES [*]N[C@@H]([*])C(=O)N[C@@H]([*])C(=O)O[*]
- H2O (WATER; mnx:WATER), H2O, charge 0, SMILES [H]O[H]
- Peptides (MNXM588971; seedM:cpd27839), *, charge 0, SMILES [*]
EC numbers: 3.4.24.32 (beta-lytic metalloendopeptidase)

The same reaction in each source database:
- ModelSEED rxn23214 (achromopeptidase component; Myxobacter beta-lytic proteinase; Myxobacter495 beta-lytic proteinase; Myxobacterium sorangium beta-lytic proteinase; RXN-12866.c; beta-lytic metalloendopeptidase; beta-lytic metalloproteinase; beta-lytic protease): H2O + Insulin-B-chains = Peptides
